Relations of Homo sapiens LINC02008 in Comparative Toxicogenomics Database, through Pathway Commons

LINC02008 is affected by aflatoxin B1 [PMID 30157460]; benzo[e]pyrene [PMID 30157460]; methapyrilene [PMID 30157460].